WRS1 (SGD:S000005457)
Organism: Saccharomyces cerevisiae S288C
Type: Gene Ontology causal activity model

Annotated activities:
- WRS1 has no recorded biological process [GO_REF:0000015]
- WRS1 has tryptophan-tRNA ligase activity [PMID 9046085]
Other statements:
- WRS1 (located in cytoplasm) [PMID 14562095]